MNXR170960: reaction in the MetaNetX namespace

Reaction: reduced [NADPH--hemoprotein reductase] (MNXM1090405) + O2 (MNXM735438) + ML-236C carboxylate (MNXM746659) = oxidized [NADPH--hemoprotein reductase] (MNXM1090406) + ML-236A carboxylate (MNXM746660) + H2O (WATER)
Not balanced or not checked.

The same reaction in each source database:
- Rhea 57632: ML-236C carboxylate + reduced [NADPH--hemoprotein reductase] + O2 = ML-236A carboxylate + oxidized [NADPH--hemoprotein reductase] + H2O + H(+)
